PRICKLE2 (Homo sapiens): relations recorded in Comparative Toxicogenomics Database
Gene-to-gene relations here were derived automatically, often by joining two papers through a shared chemical. They need not mean that one gene acts on the other.

PRICKLE2 has its expression controlled by INS [PMID 28628672]; NOG [PMID 27188386]; PRICKLE2-AS1 [PMID 33656867]; PRICKLE2-AS3 [PMID 33656867]; TGFB1 [PMID 30165855].
PRICKLE2 has its state changed by CXCL8 [PMID 25435355, 28238931]; HSPA1A [PMID 25435355, 31730894].
PRICKLE2 is affected by (-)-epigallocatechin 3-gallate [PMID 22079256]; 17beta-estradiol [PMID 30165855]; 3-isobutyl-1-methyl-7H-xanthine [PMID 28628672]; N(alpha)-methyl-L-tryptophan [PMID 31054353]; S-(1,2-dichlorovinyl)-L-cysteine [PMID 33725128, 35811015]; Selenium [PMID 21606628]; T-2 toxin [PMID 31863870]; aflatoxin B1 [PMID 27153756, 30157460]; benzo[a]pyrene [PMID 25435355, 27901495]; bisphenol A [PMID 28628672, 29275510, 30816183]; bisphenol F [PMID 28628672]; caffeine [PMID 35688186]; calcitriol [PMID 16002434]; chromium(6+) [PMID 30690063]; cisplatin [PMID 27392435]; crotonaldehyde [PMID 20471460]; cyclosporin A [PMID 20106945, 27989131]; dexamethasone [PMID 28628672]; dorsomorphin [PMID 27188386]; ethyl methanesulfonate [PMID 23649840]; formaldehyde [PMID 23649840]; indometacin [PMID 28628672]; lead(0) [PMID 28903495]; lipopolysaccharide [PMID 35811015]; methyl methanesulfonate [PMID 23649840].
PRICKLE2 is affected by paracetamol [PMID 29067470]; phenylmercury acetate [PMID 26272509, 27188386]; potassium chromate [PMID 22079256, 22714537]; silicon dioxide [PMID 25895662]; sodium arsenite [PMID 34032870]; sunitinib [PMID 31533062]; temozolomide [PMID 31758290]; trichostatin A [PMID 24935251]; valproic acid [PMID 21427059, 23179753, 25979313, 28001369, 29154799].